Organism: Homo sapiens

Receptors in cell-cell communication lists:
1. ITGA1+ITGB1: listed by CellPhoneDB (via LIANA), ICELLNET (via LIANA), LIANA consensus
2. ITGA10+ITGB1: listed by CellPhoneDB (via LIANA), ICELLNET (via LIANA), LIANA consensus
3. ITGA11+ITGB1: listed by CellPhoneDB (via LIANA), ICELLNET (via LIANA), LIANA consensus
4. ITGA2+ITGB1: listed by CellPhoneDB (via LIANA), ICELLNET (via LIANA), LIANA consensus
5. ITGB1+ITGA1: listed by CellPhoneDB v5, ICELLNET v2; Adhesion by Collagen/Integrin; adhesion-adhesion; ECM interaction: COL; PMID 15147720, 26857815, 16988024, 21421911
6. ITGB1+ITGA10: listed by CellPhoneDB v5, ICELLNET v2; Adhesion by Collagen/Integrin; adhesion-adhesion; ECM interaction: COL; PMID 15147720, 26857815, 16988024, 21421911
7. ITGB1+ITGA11: listed by CellPhoneDB v5, ICELLNET v2; Adhesion by Collagen/Integrin; adhesion-adhesion; ECM interaction: COL; PMID 15147720, 26857815, 16988024, 21421911
8. ITGB1+ITGA2: listed by CellPhoneDB v5, ICELLNET v2; Adhesion by Collagen/Integrin; adhesion-adhesion; ECM interaction: COL; PMID 15147720, 26857815, 16988024, 21421911
9. ITGA1 (Integrin alpha-1): listed by NicheNet v2
10. ITGA10 (Integrin alpha-10): listed by NicheNet v2
11. ITGA11 (Integrin alpha-11): listed by NicheNet v2
12. ITGA2 (Integrin alpha-2): listed by NicheNet v2
13. ITGB1 (Integrin beta-1): listed by NicheNet v2

Ligand: COL20A1
Protein name: Collagen alpha-1(XX) chain